# interleukin 6 signal transducer
KEGG ortholog K05060
Symbol: IL6ST, GP130, CD130

Pathways:
* Cytokine-cytokine receptor interaction (map04060)
* Viral protein interaction with cytokine and cytokine receptor (map04061)
* Signaling pathways regulating pluripotency of stem cells (map04550)
* JAK-STAT signaling pathway (map04630)
* Th17 cell differentiation (map04659)
* Kaposi sarcoma-associated herpesvirus infection (map05167)
* Coronavirus disease - COVID-19 (map05171)
* Pathways in cancer (map05200)
* Viral carcinogenesis (map05203)

Diseases:
* Stuve-Wiedemann syndrome (H00462)
* Primary immunodeficiency disease (H01725)
* Hyper-IgE syndrome (H01968)

Functional classification:
* KEGG Orthology (KO) > Brite Hierarchies > Protein families: signaling and cellular processes > Cytokine receptors
* KEGG Orthology (KO) > Brite Hierarchies > Protein families: signaling and cellular processes > CD molecules
* Cytokine receptors > Interleukin receptor families > IL6/12 receptor family
* CD molecules > Proteins

Genes in model organisms:
* Homo sapiens (human): IL6ST
* Mus musculus (house mouse): Il6st
* Rattus norvegicus (rat): Il6st
* Danio rerio (zebrafish): il6st

Cross-references:
* GO: 0004915

References:
* Hibi M et al. Molecular cloning and expression of an IL-6 signal transducer, gp130. Cell 63:1149-57 (1990) PMID:2261637
